# 12-deoxyaklanonic-acid:oxygen oxidoreductase
KEGG reaction R06679

Equation:
12-Deoxyaklanonic acid + Oxygen <=> Aklanonate + H2O

Compounds:
* H2O (C00001, H2O)
* Oxygen (C00007, O2)
* 12-Deoxyaklanonic acid (C12420, C21H18O7)
* Aklanonate (C12421, C21H16O8)

Substrate-product pairs:
* 12-Deoxyaklanonic acid / Aklanonate (RC01658)

Pathways:
* Biosynthesis of type II polyketide products (map01057)
* Metabolic pathways (map01100)
* Biosynthesis of secondary metabolites (map01110)

Modules:
* Nogalavinone/aklavinone biosynthesis, deoxynogalonate/deoxyaklanonate => nogalavinone/aklavinone (M00781)

Enzymes:
* (EC 1.13.12.-)

Orthologs:
* deoxynogalonate / 12-deoxyaklanonic acid monooxygenase (snoaB, dnrG, K15941)

Comment:
* monooxygenase, aknX, dnr/dauG
